Caption: Biosynthetic Pathway of Flavonoids
Paper: Enhancing Cryopreservation Efficiency in Populus davidiana × P. tremuloides Shoot Tips: Optimization of Vitrification Protocols and Mechanistic Insights into Flavonoid-Mediated Stress Adaptation. Panke Yang, et al. Plants (Basel). 2026 Jan;15(1). PMC12788000, F21
Pathway figure: Enhancing Cryopreservation Efficiency in Populus davidiana × P. tremuloides Shoot Tips: Optimization of Vitrification Protocols and Mechanistic Insights into Flavonoid-Mediated Stress Adaptation
